Organism: Escherichia coli K-12 MG1655
EC: 2.4.2.53
Location: Cell inner membrane; Multi-pass membrane protein
General function: Involved in phosphotransferase activity, for other substituted phosphate groups
Specific function: Catalyzes the transfer of 4-deoxy-4-formamido-L- arabinose from UDP to undecaprenyl phosphate. The modified arabinose is attached to lipid A and is required for resistance to polymyxin and cationic antimicrobial peptides

## Reactions
Uridine 5''-diphospho-{beta}-4-deoxy-4-formamido-L-arabinose + Di-trans,poly-cis-undecaprenyl phosphate => 4-deoxy-4-formamido-α-L-arabinopyranosyl ditrans,octacis-undecaprenyl phosphate + Uridine 5'-diphosphate

## Pathways
Amino sugar and nucleotide sugar metabolism (ec00520)

## Metabolites
4-Amino-4-deoxy-alpha-L-arabinopyranosyl di-trans,octa-cis-undecaprenyl phosphate; 4-deoxy-4-formamido-α-L-arabinopyranosyl ditrans,octacis-undecaprenyl phosphate; Di-trans,poly-cis-undecaprenyl phosphate; UDP-4-Deoxy-4-formamido-beta-L-arabinose; Undecaprenyl phosphate; Undecaprenyl phosphate-4-amino-4-formyl-L-arabinose; Uridine 5''-diphospho-{beta}-4-deoxy-4-formamido-L-arabinose; Uridine 5'-diphosphate

## References
PMID 9278503, PMID 15695810, PMID 11706007, PMID 15919996, PMID 16738553, PMID 9205837, PMID 17928292

Protein: Undecaprenyl-phosphate 4-deoxy-4-formamido-L-arabinose transferase (arnC, b2254, UniProt P77757); also called Polymyxin resistance protein pmrF, Undecaprenyl-phosphate Ara4FN transferase, Ara4FN transferase